stathmin and breast cancer resistance to antimicrotubule agents
Signed pathway graph from BioCarta. Organism: Homo sapiens.

CD2/CD3Z antigen zeta polypeptide activates or gives rise to (+) Ca ++/CD2/CD3Z antigen zeta polypeptide; Phycoerythrin/CD2/CD3Z antigen zeta polypeptide; Phycohemagglutinin/CD2/CD3Z antigen zeta polypeptide
CAMKII/CaM/Ca ++/CaM/Ca ++/CaM/Ca ++/CaM/Ca ++ activates or gives rise to (+) STMN1
CDC2/cyclin B activates or gives rise to (+) STMN1
Ca2+ activates or gives rise to (+) Ca ++/CD2/CD3Z antigen zeta polypeptide
Ca ++/CD2/CD3Z antigen zeta polypeptide activates or gives rise to (+) PKA
CamKIV/CaM/Ca ++ activates or gives rise to (+) STMN1
MAPK13 activates or gives rise to (+) STMN1
Phycoerythrin activates or gives rise to (+) Phycoerythrin/CD2/CD3Z antigen zeta polypeptide
Phycoerythrin/CD2/CD3Z antigen zeta polypeptide activates or gives rise to (+) PKA
Phycohemagglutinin activates or gives rise to (+) Phycohemagglutinin/CD2/CD3Z antigen zeta polypeptide
Phycohemagglutinin/CD2/CD3Z antigen zeta polypeptide activates or gives rise to (+) PKA
PKA activates or gives rise to (+) STMN1
alpha tubulin/beta tubulin is a complex of alpha tubulin/beta tubulin/alpha tubulin/beta tubulin/alpha tubulin/beta tubulin/alpha tubulin/beta tubulin
alpha tubulin/beta tubulin/stathmin is a complex of STMN1, alpha tubulin/beta tubulin
alpha tubulin/beta tubulin/alpha tubulin/beta tubulin/alpha tubulin/beta tubulin/alpha tubulin/beta tubulin is a complex of GTP, alpha tubulin/beta tubulin

Genes (3): CD2, MAPK13, STMN1